BAY 11-7085
Rattus norvegicus, Comparative Toxicogenomics Database, MeSH C416282

Interactions in context:
- BAY 11-7085 inhibits the reaction [7-ketocholesterol results in increased expression of BAX protein] (PMID 25845326)
- BAY 11-7085 inhibits the reaction [7-ketocholesterol results in decreased expression of BCL2 protein] (PMID 25845326)
- BAY 11-7085 inhibits the reaction [7-ketocholesterol results in decreased expression of BID protein] (PMID 25845326)
- BAY 11-7085 inhibits the reaction [25-hydroxycholesterol results in increased activity of CASP3 protein] (PMID 25845326)
- BAY 11-7085 inhibits the reaction [7-ketocholesterol results in increased activity of CASP3 protein] (PMID 25845326)
- BAY 11-7085 inhibits the reaction [25-hydroxycholesterol results in increased activity of CASP8 protein] (PMID 25845326)
- BAY 11-7085 inhibits the reaction [7-ketocholesterol results in increased activity of CASP8 protein] (PMID 25845326)
- BAY 11-7085 inhibits the reaction [25-hydroxycholesterol results in increased activity of CASP9 protein] (PMID 25845326)
- BAY 11-7085 inhibits the reaction [7-ketocholesterol results in increased activity of CASP9 protein] (PMID 25845326)
- BAY 11-7085 inhibits the reaction [TGFB1 protein results in increased expression of GADD45B mRNA] (PMID 23329662)
- BAY 11-7085 inhibits the reaction [7-ketocholesterol results in increased expression of NFKB1 protein] (PMID 25845326)
- BAY 11-7085 inhibits the reaction [7-ketocholesterol results in increased phosphorylation of NFKBIA protein] (PMID 25845326)
- BAY 11-7085 inhibits the reaction [7-ketocholesterol results in increased cleavage of PARP1 protein] (PMID 25845326)
- BAY 11-7085 inhibits the reaction [7-ketocholesterol results in increased expression of and results in increased phosphorylation of RELA protein] (PMID 25845326)
- BAY 11-7085 inhibits the reaction [7-ketocholesterol results in increased expression of TP53 protein] (PMID 25845326)

Effects on cell and tissue processes:
- BAY 11-7085 inhibits the reaction [7-ketocholesterol results in increased cell death], in PC12 Cells (PMID 25845326)
